Pathway figure: Targeting Histone Epigenetic Modifications and DNA Damage Responses in Synthetic Lethality Strategies in Cancer?
Paper: Targeting Histone Epigenetic Modifications and DNA Damage Responses in Synthetic Lethality Strategies in Cancer?. Pedro A. Lazo. Cancers (Basel). 2022 Aug;14(16):4050. PMC9406467, F3
Automatic matches of the figure's words to Homo sapiens gene names (unchecked): VRK1, CHEK2, ATM
Automatic matches of the figure's words to Mus musculus gene names (unchecked): Vrk1, Chek2, Atm, Nsd2

Caption: Effect methylation and demethylation inhibition on histone H4 in K20 and drugs that can alter the DNA damage response mediated by non-homologous end-joining pathway for which the dimethylation of H4K20 is required for recruitment of 53BP1.
